An enzyme

Reaction
- S-adenosyl-L-methionine + (RS)-norcoclaurine = S-adenosyl-L-homocysteine + (RS)-coclaurine

Reactions in KEGG
- S-Adenosyl-L-methionine + Tetrahydropapaveroline <=> S-Adenosyl-L-homocysteine + 6-O-Methylnorlaudanosoline + H+ (R04715)
- S-Adenosyl-L-methionine + (S)-Norlaudanosoline <=> S-Adenosyl-L-homocysteine + (S)-6-O-Methylnorlaudanosoline (R05214)
- S-Adenosyl-L-methionine + (S)-Norcoclaurine <=> S-Adenosyl-L-homocysteine + (S)-Coclaurine (R05123)
- S-Adenosyl-L-methionine + (R,S)-Norcoclaurine <=> S-Adenosyl-L-homocysteine + (R,S)-Coclaurine (R05162)

Substrates
- S-adenosyl-L-methionine; (R,S)-norcoclaurine

Products
- S-adenosyl-L-homocysteine; (R,S)-coclaurine

Pathways
- Isoquinoline alkaloid biosynthesis (map00950)
- Metabolic pathways (map01100)
- Biosynthesis of secondary metabolites (map01110)

This enzyme is (RS)-norcoclaurine 6-O-methyltransferase.
EC 2.1.1.128
Class: Transferases > Transferring one-carbon groups > Methyltransferases
Systematic name: S-adenosyl-L-methionine:(RS)-norcoclaurine 6-O-methyltransferase

Comment
- The enzyme will also catalyse the 6-O-methylation of (RS)-norlaudanosoline to form 6-O-methyl-norlaudanosoline, but this alkaloid has not been found to occur in plants.

Orthologs
- (RS)-norcoclaurine 6-O-methyltransferase (K13383)

History
- EC 2.1.1.128 created 1999

References
- Rueffer M et al. Partial Purification and Properties of S-Adenosylmethionine: (R), (S)-Norlaudanosoline-6-O-Methyltransferase from Argemone platyceras Cell Cultures. Planta Med 49:131-7 (1983) PMID:17405035
- Sato F et al. Purification and characterization of S-adenosyl-L-methionine: norcoclaurine 6-O-methyltransferase from cultured Coptis japonica cells. Eur J Biochem 225:125-31 (1994) PMID:7925429
- Stadler R and Zenk MH. A revision of the generally accepted pathway for the biosynthesis of the benzyltetrahydroisoquinoline reticuline. Liebigs Ann Chem 555-562 (1990)
